Salmonella enterica serotype O:6,14 O antigen (cpd46186) in ModelSEED biochemistry

formula C133H218N3O67P2R, charge -2; SMILES *OC[C@H]1O[C@H](O[C@@H]2[C@@H](O[C@@H]3[C@H](O[C@H]4[C@H](O)[C@@H](CO)O[C@H](OC[C@H]5O[C@H](O[C@@H]6[C@@H](O[C@@H]7[C@H](O[C@H]8[C@H](O)[C@@H](CO)O[C@H](OC[C@H]9O[C@H](O[C@@H]%10[C@@H](O[C@@H]%11[C@H](O[C@H]%12[C@H](O)[C@@H](CO)O[C@H](OP(=O)([O-])OP(=O)([O-])OC/C=C(/C)CC/C=C(/C)CC/C=C(/C)CC/C=C(/C)CC/C=C(/C)CC/C=C(/C)CC/C=C(/C)CC/C=C(/C)CC/C=C(\C)CC/C=C(\C)CCC=C(C)C)[C@@H]%12NC(C)=O)O[C@H](CO)[C@@H](O)[C@@H]%11O)O[C@H](CO)[C@@H](O)[C@@H]%10O)[C@@H](O)[C@@H](O)[C@@H]9O)[C@@H]8NC(C)=O)O[C@H](CO)[C@@H](O)[C@@H]7O)O[C@H](CO)[C@@H](O)[C@@H]6O)[C@@H](O)[C@@H](O)[C@@H]5O)[C@@H]4NC(C)=O)O[C@H](CO)[C@@H](O)[C@@H]3O)O[C@H](CO)[C@@H](O)[C@@H]2O)[C@@H](O)[C@@H](O)[C@@H]1O

Synonyms: alpha(1->6)[alpha-D-Man-(1->2)-alpha-D-Man-(1->2)-beta-D-Man-(1->3)-GlcNAc]n-PP-undecaprenol; alpha(1->6)[alpha-D-mannosyl-(1->2)-alpha-D-mannosyl-(1->2)-beta-D-mannosyl-(1->3)-N-acetyl-alpha-D-glucosaminyl]n-diphospho-ditrans,octacis-undecaprenol

MetaCyc CPD-24028

Formed in:
- 2 alpha-D-Man-(1->2)-alpha-D-Man-(1->2)-beta-D-Man-(1->3)-GlcNAc-PP-undecaprenol <=> H+ + Bactoprenyl diphosphate + Salmonella enterica serotype O:6,14 O antigen (rxn59379)
Consumed in:
- beta-D-glucosyl ditrans,octacis-undecaprenyl phosphate + Salmonella enterica serotype O:6,14 O antigen <=> H+ + di-trans,poly-cis-Undecaprenyl phosphate + Escherichia coli serotype O:44 O antigen (rxn60030)